Kluyveromyces_marxianus-GEM: Phenylalanine, tyrosine and tryptophan biosynthesis
Organism: Kluyveromyces marxianus
19 reactions and 14 genes.

reaction | equation | compartment | EC | gene rule | PMID
r_0815: L-arogenate hydro-lyase (decarboxylating; L-phenylalanine-forming) | L-arogenate => carbon dioxide + H2O + L-phenylalanine | cytoplasm | 4.2.1.51, 4.2.1.91 | PHA2 [KLMA_70162] | -
r_0823: L-arogenate:2-oxoglutarate aminotransferase | L-arogenate + oxaloacetate <=> H+ + L-aspartate + prephenate | cytoplasm | 2.6.1.57, 2.6.1.78 | AAT1 [KLMA_20153] or AAT2 [KLMA_40083] | -
r_0819: prephenate hydro-lyase (decarboxylating; phenylpyruvate-forming) | H+ + prephenate => carbon dioxide + H2O + keto-phenylpyruvate | cytoplasm | 4.2.1.51, 4.2.1.91 | PHA2 [KLMA_70162] | -
r_0822: Prephenate:NADP+ oxidoreductase(decarboxylating) | NADP(+) + prephenate => 3-(4-hydroxyphenyl)pyruvate + carbon dioxide + NADPH | cytoplasm | 1.3.1.13 | TYR1 [KLMA_10819] | -
r_0824: Phosphoenolpyruvate:D-erythrose-4-phosphate C-(1-carboxyvinyl)transferase (phosphate hydrolysing, 2-carboxy-2-oxoethyl-forming) | D-erythrose 4-phosphate + H2O + phosphoenolpyruvate => 7-phospho-2-dehydro-3-deoxy-D-arabino-heptonic acid + phosphate | cytoplasm | 2.5.1.54 | ARO3 [KLMA_40107] or ARO4 [KLMA_20414] | -
r_0828: 2-Dehydro-3-deoxy-D-arabino-heptonate 7-phosphate phosphate-lyase (cyclyzing) | 7-phospho-2-dehydro-3-deoxy-D-arabino-heptonic acid => 3-dehydroquinate + phosphate | cytoplasm | 4.2.3.4 | ARO1 [KLMA_40161] | -
r_0829: 3-Dehydroquinate hydro-lyase | 3-dehydroquinate <=> 3-dehydroshikimate + H2O | cytoplasm | 4.2.1.10 | ARO1 [KLMA_40161] | -
r_0827: Shikimate:NADP+ 3-oxidoreductase | NADP(+) + shikimate <=> 3-dehydroshikimate + H+ + NADPH | cytoplasm | 1.1.1.25, 1.1.1.282 | ARO1 [KLMA_40161] | -
r_0826: ATP:shikimate 3-phosphotransferase | ATP + shikimate => 3-phosphoshikimic acid + ADP + H+ | cytoplasm | 2.7.1.71 | ARO1 [KLMA_40161] | -
r_0830: Phosphoenolpyruvate:3-phosphoshikimate 5-O-(1-carboxyvinyl)-transferase | 3-phosphoshikimic acid + phosphoenolpyruvate => 5-O-(1-carboxyvinyl)-3-phosphoshikimic acid + phosphate | cytoplasm | 2.5.1.19 | ARO1 [KLMA_40161] | -
r_0820: 5-O-(1-Carboxyvinyl)-3-phosphoshikimate phosphate-lyase (chorismate-forming) | 5-O-(1-carboxyvinyl)-3-phosphoshikimic acid => chorismate + phosphate | cytoplasm | 4.2.3.5 | ARO2 [KLMA_80099] | -
r_0816: chorismate pyruvate-lyase (amino-accepting; anthranilate-forming) | ammonium + chorismate => anthranilate + H+ + H2O + pyruvate | cytoplasm | 4.1.3.27 | TRP2 [KLMA_80344] and TRP3 [KLMA_30029] | -
r_0818: N-(5-Phospho-D-ribosyl)anthranilate:pyrophosphate phosphoribosyl-transferase | anthranilate + PRPP => diphosphate + N-(5-phospho-beta-D-ribosyl)anthranilate | cytoplasm | 2.4.2.18 | TRP4 [KLMA_20454] | -
r_0832: N-(5-Phospho-beta-D-ribosyl)anthranilate ketol-isomerase | N-(5-phospho-beta-D-ribosyl)anthranilate <=> 1-(2-carboxyphenylamino)-1-deoxy-D-ribulose 5-phosphate | cytoplasm | 5.3.1.24 | TRP1 [KLMA_60130] or TRP3 [KLMA_30029] | -
r_0831: 1-(2-Carboxyphenylamino)-1-deoxy-D-ribulose-5-phosphate carboxy-lyase(cyclizing) | 1-(2-carboxyphenylamino)-1-deoxy-D-ribulose 5-phosphate + H+ => 1-C-(indol-3-yl)glycerol 3-phosphate + carbon dioxide + H2O | cytoplasm | 4.1.1.48 | TRP3 [KLMA_30029] | -
r_0825: (1S,2R)-1-C-(indol-3-yl)glycerol 3-phosphate D-glyceraldehyde-3-phosphate-lyase | 1-C-(indol-3-yl)glycerol 3-phosphate => D-glyceraldehyde 3-phosphate + indole | cytoplasm | 4.1.2.8, 4.2.1.20 | TRP5 [KLMA_20046] | -
r_0814: L-serine hydro-lyase (adding indole; L-tryptophan-forming) | indole + L-serine => H2O + L-tryptophan | cytoplasm | 4.2.1.20 | TRP5 [KLMA_20046] | -
r_0817: Chorismate pyruvate-lyase (amino-accepting) | chorismate + L-glutamine => anthranilate + H+ + L-glutamate + pyruvate | cytoplasm | 4.1.3.27 | TRP2 [KLMA_80344] and TRP3 [KLMA_30029] | -
r_0821: Chorismate pyruvatemutase | chorismate => prephenate | cytoplasm | 5.4.99.5 | ARO7 [KLMA_80332] | -